Benzoate degradation in Escherichia coli NA114
Subsystem of iECNA114_1301, a genome-scale metabolic model of Escherichia coli NA114. It holds 1 reaction and 1 gene.
The model file names no subsystems; reactions are grouped by the subsystem or pathway that their identifiers have in BiGG, VMH, KEGG or MetaCyc, so a group may be only a fragment of its pathway.

1. 3-oxoadipyl-CoA thiolase, EC 2.3.1.16, 2.3.1.174
   Coenzyme A + 3-Oxoadipyl-CoA → Acetyl-CoA + Succinyl-CoA  (cytosol)
   Genes: yqeF